Pectin degradation in Pectobacterium parmentieri

Class: Glycan metabolism

Sub-pathway: 2-dehydro-3-deoxy-D-gluconate from pectin
Step 1 of 5: Pectinesterase B, gene pemB (W5S_4605), UniProt P55743, EC 3.1.1.11
  [(1->4)-alpha-D-galacturonosyl methyl ester](n) + n H2O = [(1->4)-alpha-D-galacturonosyl](n) + n methanol + n H(+) [RHEA:22380]
